Organism: Escherichia coli (strain SMS-3-5 / SECEC)

Sub-pathway: indole and pyruvate from L-tryptophan
Step 1 of 1: Tryptophanase, gene tnaA (EcSMS35_4075), UniProt B1LL35, EC 4.1.99.1
  L-tryptophan + H2O = indole + pyruvate + NH4(+) [RHEA:19553]
  Cofactors: pyridoxal 5'-phosphate
  Evidence for the pathway: by sequence model

Pathway: L-tryptophan degradation via pyruvate pathway (amino-acid degradation) in Escherichia coli (strain SMS-3-5 / SECEC).
